Text mining of the figure suggests these Homo sapiens genes: HMGB1, NLRP3, GSDMD

Caption: Mechanism diagram of the protective effect of calycosin against the HMGB1-dependent pyroptosis pathway in rats with CIRI
Paper: Intracerebroventricular calycosin attenuates cerebral ischemia-reperfusion injury in rats via HMGB1-dependent pyroptosis inhibition. Yuhui Zhang, et al. Front Pharmacol. 2025;16(NA). PMC12213575, F7
Pathway figure: Intracerebroventricular calycosin attenuates cerebral ischemia-reperfusion injury in rats via HMGB1-dependent pyroptosis inhibition
